Reaction: ATP:1D-myo-inositol 3-phosphotransferase
KEGG reaction R07279
Also called: ATP:1L-myo-inositol 1-phosphotransferase

## Equation
ATP + myo-Inositol <=> ADP + 1D-myo-Inositol 3-phosphate

## Compounds
- ATP (C00002, C10H16N5O13P3)
- ADP (C00008, C10H15N5O10P2)
- myo-Inositol (C00137, C6H12O6)
- 1D-myo-Inositol 3-phosphate (C04006, C6H13O9P)

## Substrate-product pairs
- ATP / ADP (RC00002)
- myo-Inositol / 1D-myo-Inositol 3-phosphate (RC00078)

## Pathways
- Inositol phosphate metabolism (map00562)
- Metabolic pathways (map01100)
- Biosynthesis of secondary metabolites (map01110)

## Enzymes
- inositol 3-kinase (EC 2.7.1.64)

## Orthologs
- 1D-myo-inositol 3-kinase (MIK, K19517): Arabidopsis Mik

## Comment
- also called "ATP:myo-inositol 1-phosphotransferase" on old nomenclature system of inositol numbering

## Cross-references
- RHEA: 21807
